Pirbenicillin sodium (USAN)
KEGG drug D05494

Properties
  Formula: C24H25N6O5S. Na
  Exact mass: 532.1505
  Mol weight: 532.55

Efficacy
  Antibacterial, Cell wall biosynthesis inhibitor

Targets
  penicillin binding protein

Pathways of the targets
  Peptidoglycan biosynthesis (ko00550)

Interactions
  Drug interaction

Class
  Antibacterial
  DG01710  beta-Lactam antibiotic
  DG01713  Penicillin skeleton group
  DG01480  Penicillin

Classification
  Drug groups > Antibacterial > DG01710  beta-Lactam antibiotic > DG01713  Penicillin skeleton group > DG01480  Penicillin
  Antimicrobials > Antibacterials > Cell wall biosynthesis inhibitor, beta-lactam > Other penicillin

Comment
  beta-Lactam, penicillin, Semisynthetic penicillin

Cross-references
  CAS: 55162-26-0
  PubChem: 47207163
  LigandBox: D05494
  NIKKAJI: J13.353A
